Reaction: 1-16:1(9Z)-2-lysophosphatidylcholine (MNXM1091650) + (9Z)-octadecenoate (MNXM1364393) = Phosphatidylcholine(16:1(9Z)/18:1(9Z)) (MNXM1093736) + H2O (WATER)
Not balanced or not checked.
Compounds:
- 1-16:1(9Z)-2-lysophosphatidylcholine (MNXM1091650; biggM:1agpc161)
- (9Z)-octadecenoate (MNXM1364393; chebi:30823), C18H33O2, charge -1, SMILES CCCCCCCC/C=C\CCCCCCCC(=O)[O-]
- Phosphatidylcholine(16:1(9Z)/18:1(9Z)) (MNXM1093736; biggM:pc1619Z1819Z)
- H2O (WATER; mnx:WATER), H2O, charge 0, SMILES [H]O[H]

The same reaction in each source database:
- BiGG: H+ + Octadecenoate (n-C18:1) + 1-16:1(9Z)-2-lysophosphatidylcholine = H2O H2O + Phosphatidylcholine(16:1(9Z)/18:1(9Z))

Names: Phospholipase A2 (16:1(9Z)/18:1(9Z)) (phosphatidylcholine)

Source identifiers: BiGG PLA2PC_HDE_OLE_c
MetaNetX MNXR160880
